Organism: Homo sapiens

Complexes listed under this subunit:
- [this subunit] x6 [PDB; PDB:5bqb, PDB:5bpu, PDB:5bq8]

Subunit: NDP